MNXR180432: Acyl-CoA Synthetase

Reaction: diphosphate + Carbon + AMP = ATP + (6Z,9Z,12Z,15Z)-octadecatetraenoate + CoA
Not balanced or not checked.
EC numbers: 6.2.1.3 (long-chain-fatty-acid--CoA ligase)

The same reaction in each source database:
- ModelSEED rxn33921 (Acyl-CoA Synthetase; JM_Cre_218): ATP + CoA + Stearidonic acid = PPi + AMP + C
